PCYT2 (Homo sapiens): relations recorded in Comparative Toxicogenomics Database
Pathway Commons computed the links between genes from records about chemicals. Many just mean that two genes share a chemical or a treatment in the cited papers.

PCYT2 has its expression controlled by PPARA [PMID 19710929].
PCYT2 is affected by 4,4'-sulfonyldiphenol [PMID 31601247]; 5-aza-2'-deoxycytidine [PMID 17908484]; Arsenic [PMID 25304211]; Arsenic Trioxide [PMID 27829220]; Bisphenol B [PMID 34186270]; N-methyl-4-phenylpyridinium [PMID 24810058]; aflatoxin B1 [PMID 20106945, 27153756]; atrazine [PMID 22378314]; benzo[a]pyrene [PMID 20106945, 22228805, 27901495, 32234424]; bisphenol A [PMID 21786754, 29275510, 30248606, 30903817, 31453682, 31601247 and 2 more]; bisphenol F [PMID 34186270]; cadmium atom [PMID 35301059]; caffeine [PMID 35688186]; cisplatin [PMID 27392435]; copper(II) chloride [PMID 34921933]; copper(II) sulfate [PMID 19549813]; cyclosporin A [PMID 20106945, 25562108]; dexamethasone [PMID 25047013, 34464682]; doxorubicin [PMID 29803840]; ethyl methanesulfonate [PMID 23649840]; fluoxetine [PMID 37386098]; formaldehyde [PMID 23649840]; fulvestrant [PMID 31601247]; methyl methanesulfonate [PMID 23649840]; nickel sulfate [PMID 22714537].
PCYT2 is affected by paracetamol [PMID 29067470]; perfluorononanoic acid [PMID 32588087]; pirinixic acid [PMID 19710929]; potassium dichromate [PMID 23718831]; rotenone [PMID 29955902]; sodium arsenite [PMID 34032870]; triclosan [PMID 30510588]; valproic acid [PMID 29154799]; vorinostat [PMID 27188386].